Pathway figure: Effector-triggered immunity (ETI) during plant defense against insect herbivores
Paper: Plant immunity to insect herbivores: mechanisms, interactions, and innovations for sustainable pest management. Prabhakaran Vasantha-Srinivasan, et al. Front Plant Sci. 2025;16(NA). PMC12321809, F6

Caption: Schematic representation of effector-triggered immunity (ETI) during plant defense against insect herbivores. The ETI pathway is initiated when herbivores (e.g., caterpillars) attack the plant and secrete effectors (Step 1). R-genes, which encode nucleotide-binding site and leucine-rich repeat (NBS–LRR) proteins, recognize these insect-derived effectors and trigger the immune response (Step 2). This recognition activates a signaling cascade, including the generation of reactive oxygen species (ROS) and the mitogen-activated protein kinase (MAPK) pathway, amplifying the defense response within the cell (Step 3). Hormonal pathways, including jasmonic acid (JA), salicylic acid (SA), and ethylene (ET) pathways, are subsequently activated to further regulate immune responses. JA and ET primarily modulate responses against herbivores, while SA is more involved in SAR (Step 4). Upon signaling, defense genes, including pathogenesis-related (PR) genes, are activated and produce various proteins, such as chitinases and glucanases, to degrade the cell walls of pathogens and inhibit insect feeding (Step 5). The activation of SAR systemically propagates the immune response, priming distal tissues for potential future attacks (Step 6). The hypersensitive response (HR) is induced at the local site of attack, resulting in localized programmed cell death to limit insect feeding and pathogen spread (Step 7). Concurrently, the cell wall undergoes reinforcement through the deposition of callose and lignin, creating a physical barrier against further invasion (Step 8). Together, these molecular and cellular processes culminate in a robust defense response, curbing herbivore damage and enhancing the resilience of plants against insect pests (created using BioRender.com)
